Organism: Escherichia coli K-12 MG1655
General function: regulation of cell shape
Specific function: Involved in formation of the rod shape of the cell. May also contribute to regulation of formation of penicillin-binding proteins.

## Gene Ontology
Function: integral component of membrane; plasma membrane; regulation of cell shape

Protein: Rod shape-determining protein MreD (mreD, b3249, UniProt P0ABH4)